A KEGG ortholog group

Reactions catalysed:
* Glycine + 2 Acceptor <=> Cyanide ion + CO2 + 2 Reduced acceptor + H+ (R00374)
* Glycine + 2 Acceptor <=> Hydrogen cyanide + CO2 + 2 Reduced acceptor (R05704)

Pathways:
* Cyanoamino acid metabolism (map00460)
* Metabolic pathways (map01100)
* Biosynthesis of secondary metabolites (map01110)

Functional classification:
* KEGG Orthology (KO) > Brite Hierarchies > Protein families: signaling and cellular processes > Bacterial toxins
* Enzymes > 1. Oxidoreductases > 1.4  Acting on the CH-NH2 group of donors > 1.4.99  With unknown physiological acceptors > 1.4.99.5  glycine dehydrogenase (cyanide-forming)
* Bacterial toxins > Not specified > Hydrogen cyanide production

Name of this ortholog: hydrogen cyanide synthase HcnB
KEGG ortholog K10815
Symbol: hcnB
EC: 1.4.99.5

Genes in model organisms:
* Pseudomonas aeruginosa PAO1: hcnB

Cross-references:
* COG: COG0446
* GO: 0050622

References:
* Castric PA. Glycine metabolism by Pseudomonas aeruginosa: hydrogen cyanide biosynthesis. J Bacteriol 130:826-31 (1977) PMID:233722
* Laville J et al. Characterization of the hcnABC gene cluster encoding hydrogen cyanide synthase and anaerobic regulation by ANR in the strictly aerobic biocontrol agent Pseudomonas fluorescens CHA0. J Bacteriol 180:3187-96 (1998) PMID:9620970
